Reaction: H(+) (MNXM1) [side 1] + ADP (MNXM40333) [side 1] + alpha-maltose 1-phosphate (MNXM5617) [side 1] + phosphate (MNXM9) [side 1] = ATP (MNXM3) [side 1] + alpha-maltose 1-phosphate (MNXM5617) [side 2] + H2O (WATER) [side 1]
Mass and charge balanced. Transport between compartments.
Compounds:
- H(+) (MNXM1; mnx:PROTON), H, charge 1, SMILES [H+]
- ADP (MNXM40333; chebi:456216), C10H12N5O10P2, charge -3, SMILES NC1=NC=NC2=C1N=CN2[C@@H]1O[C@H](COP(=O)([O-])OP(=O)([O-])[O-])[C@@H](O)[C@H]1O
- alpha-maltose 1-phosphate (MNXM5617; chebi:63576), C12H21O14P, charge -2, SMILES O=P([O-])([O-])O[C@H]1O[C@H](CO)[C@@H](O[C@H]2O[C@H](CO)[C@@H](O)[C@H](O)[C@H]2O)[C@H](O)[C@H]1O
- phosphate (MNXM9; chebi:43474), HO4P, charge -2, SMILES [H]OP(=O)([O-])[O-]
- ATP (MNXM3; chebi:30616), C10H12N5O13P3, charge -4, SMILES NC1=NC=NC2=C1N=CN2[C@@H]1O[C@H](COP(=O)([O-])OP(=O)([O-])OP(=O)([O-])[O-])[C@@H](O)[C@H]1O
- H2O (WATER; mnx:WATER), H2O, charge 0, SMILES [H]O[H]

The same reaction in each source database:
- ModelSEED: H2O [inside] + ATP [inside] + alpha-Maltose 1-phosphate [outside] = ADP [inside] + Phosphate [inside] + H+ [inside] + alpha-Maltose 1-phosphate [inside]

Names: ATP phosphohydrolase (disaccharide-importing); 3.6.3.18-RXN.ce.metaexp.CPD-13997_CPD-13997; oligosaccharide-transporting ATPase
EC numbers: 3.6.3.18 (Transferred entry: 7.5.2.2)
Source identifiers: ModelSEED rxn18549
MetaNetX MNXR174868
